Relations of Homo sapiens RRM2 in HumanCyc, through Pathway Commons
The pairs below are inferred automatically from reactions and complexes. Any citations are for those, not for the pair itself.

RRM2 catalyses a step that follows the step catalysed by A4GALT [PMID 10747952, 10748143, 11896312, 14729598, 16376858]; ABO [PMID 2121736, 16376858]; ALG13 [PMID 16376858]; ALG5 [PMID 8280060, 10359825, 14729598, 16376858]; B3GALNT1 [PMID 10993897, 12023287, 16376858]; B3GALT1 [PMID 9582303, 16376858]; B3GALT4 [PMID 1606358, 9312075, 16376858, 21519903]; B3GALT5 [PMID 3349045, 10212226, 10837462, 16376858]; B3GNT2 [PMID 9892646, 16376858, 35508452]; B3GNT5 [PMID 11283017, 16376858]; B4GALNT1 [PMID 1601877, 1606358, 7961890, 16376858]; B4GALNT3 [PMID 16376858]; B4GALNT4 [PMID 16376858]; B4GALT1 [PMID 9857011, 11947697, 12763019, 16376858]; B4GALT2 [PMID 9405390, 16376858]; B4GALT3 [PMID 9405390, 16376858]; B4GALT4 [PMID 9792633, 16376858, 35508452]; B4GALT5 [PMID 16376858]; B4GALT6 [PMID 10320813, 16376858]; CDK11A [PMID 16376858]; DOLK [PMID 16376858]; EXT1 [PMID 9620772, 9756849, 16376858]; EXT2 [PMID 9620772, 9756849, 16376858]; GALNT1 [PMID 7592619, 8690719, 16376858]; GALNT10 [PMID 16376858].
RRM2 catalyses a step that follows the step catalysed by GALNT11 [PMID 16376858]; GALNT12 [PMID 16376858]; GALNT13 [PMID 16376858]; GALNT14 [PMID 16376858]; GALNT15 [PMID 16376858]; GALNT16 [PMID 16376858]; GALNT17 [PMID 16376858]; GALNT18 [PMID 16376858]; GALNT2 [PMID 16376858]; GALNT3 [PMID 16376858]; GALNT4 [PMID 16376858]; GALNT5 [PMID 16376858]; GALNT6 [PMID 16376858]; GALNT7 [PMID 16376858]; GALNT8 [PMID 16376858]; GALNT9 [PMID 16376858]; GALNTL6 [PMID 16376858]; GBGT1 [PMID 16376858, 23255552]; GCNT2 [PMID 8449405, 11739194, 16376858]; GCNT3 [PMID 9915862, 16376858, 35508452]; GNE [PMID 10330343, 10431835, 14729598, 16376858]; HAS1 [PMID 16376858]; HAS2 [PMID 8651928, 8798477, 8798544, 9083017, 12512858, 14729598 and 1 more]; HAS3 [PMID 8651928, 8798477, 8798544, 9083017, 12512858, 14729598 and 1 more]; LALBA [PMID 11947697, 16376858].
RRM2 catalyses a step that follows the step catalysed by NADK [PMID 11594753, 14729598, 16376858]; NAXD [PMID 16376858, 21994945]; OGT [PMID 2137449, 16376858]; PIGA [PMID 7680492, 8193350, 8407896, 8806613, 9325057, 9463366 and 7 more]; PIGC [PMID 7680492, 8193350, 8407896, 8806613, 9325057, 9463366 and 7 more]; PIGH [PMID 7680492, 8193350, 8407896, 8806613, 9325057, 9463366 and 7 more]; PIGP [PMID 7680492, 8193350, 8407896, 8806613, 9325057, 9463366 and 7 more]; PIGQ [PMID 7680492, 8193350, 8407896, 8806613, 9325057, 9463366 and 7 more]; PIGY [PMID 16376858]; UGCG [PMID 8643456, 16376858]; UGT1A4 [PMID 1898728, 12433823, 14570768, 16376858]; UGT1A8 [PMID 16376858, 17875670]; UGT2B11 [PMID 1352209, 2249376, 8301571, 12433823, 14570768, 14680362 and 1 more]; UGT8 [PMID 9125199, 16376858, 25519837].